Regulon: Cbl regulon
Species: Escherichia coli K-12 MG1655
Database: RegulonDB 14.5
Description: The transcription factor Cbl, for "cysB like," is a regulator involved in the expression of genes required for aliphatic sulfonate utilization and homeostatic response to sulfate starvation. Cbl does not require a ligand to binds to its DNA-binding site, but the activity of this protein is negatively regulated by the adenosine 5'-phophosulfate (APS) cofactor. This protein belongs to the large LysR family of transcriptional regulators and it is positively regulated by CysB, which is similar to Cbl (40% identity). Members of this family have two domains, an N-terminal domain with a helix-turn-helix DNA-binding motif and a large C-terminal domain. In systematic studies of oligomerization, it was shown that some members of the LysR family, like Cbl, interact with other members of the family to form heterodimers, but the physiological significance of this is unknown. The crystal structure of the C-terminal regulatory domain of Cbl (2.8Å) has been solved.
Encoded by: cbl
Also called: Cbl
Active forms: Cbl
Inactive forms: Cbl-thiosulfate, Cbl-adenosine 5'-phosphosulfate
Effectors that inactivate it: thiosulfate, adenosine 5'-phosphosulfate
Regulator type: transcription factor
Targets: 9 genes (9 activated, 0 repressed, 0 both)
Site symmetry: inverted-repeat
Sequences: binding site in capitals, flanks in lower case

Regulated transcription units and genes:
- tauABCD (promoter tauAp): tauA, taurine ABC transporter periplasmic binding protein; tauB, taurine ABC transporter ATP binding subunit; tauC, taurine ABC transporter membrane subunit; tauD, taurine dioxygenase
    activator, site gttagaacggAGTAATTGCATATTTAATCTTTCCTTAGCCGTTTTTTTGCtaagaataaa at -91.0 from the transcription start; strong evidence (binding of purified proteins; gene expression analysis). PMID 9401024
- ssuEADCB (promoter ssuEp, sigma70): ssuE, NADPH-dependent FMN reductase; ssuA, aliphatic sulfonate ABC transporter periplasmic binding protein; ssuD, FMNH2-dependent alkanesulfonate monooxygenase; ssuC, aliphatic sulfonate ABC transporter membrane subunit; ssuB, aliphatic sulfonate ABC transporter ATP binding subunit
    activator, site aaagccctttCTTTAGTTTATTTTCAGAAAAAGATACACAAAATTTATATttggaatttt at -54.5 from the transcription start; strong evidence (binding of purified proteins; gene expression analysis). PMID 11918818, 10506196
